MNXR185384: reaction in the MetaNetX namespace

Reaction: GMP (MNXM1101285) + diphosphate (MNXM11) + RNA-Holder (MNXM681160) = GTP (MNXM1103553) + 3-Prime-Phosphate-Terminated-RNAs (MNXM728801) + 5Prime-OH-Terminated-RNAs (MNXM729272)
Mass and charge balanced.
Compounds:
- GMP (MNXM1101285; chebi:58115), C10H12N5O8P, charge -2, SMILES NC1=NC2=C(N=CN2[C@@H]2O[C@H](COP(=O)([O-])[O-])[C@@H](O)[C@H]2O)C(=O)N1
- diphosphate (MNXM11; chebi:33019), HO7P2, charge -3, SMILES [H]OP(=O)([O-])OP(=O)([O-])[O-]
- RNA-Holder (MNXM681160; seedM:cpd28041), C10H14O16P3*4, charge -3, SMILES [*]OP(=O)([O-])OC[C@H]1O[C@@H]([*])[C@H](O)[C@@H]1OP(=O)([O-])OC[C@H]1O[C@@H]([*])[C@H](O)[C@@H]1OP(=O)([O-])O[*]
- GTP (MNXM1103553; chebi:37565), C10H12N5O14P3, charge -4, SMILES NC1=NC2=C(N=CN2[C@@H]2O[C@H](COP(=O)([O-])OP(=O)([O-])OP(=O)([O-])[O-])[C@@H](O)[C@H]2O)C(=O)N1
- 3-Prime-Phosphate-Terminated-RNAs (MNXM728801; seedM:cpd22056), C5H7O10P2*2, charge -3, SMILES [*]OP(=O)([O-])OC[C@H]1O[C@@H]([*])[C@H](O)[C@@H]1OP(=O)([O-])[O-]
- 5Prime-OH-Terminated-RNAs (MNXM729272; seedM:cpd22175), C5H8O7P*2, charge -1, SMILES [*]OP(=O)([O-])O[C@H]1[C@@H](O)[C@H]([*])O[C@@H]1CO

The same reaction in each source database:
- ModelSEED rxn43810: GTP + 3-Prime-Phosphate-Terminated-RNAs + 5Prime-OH-Terminated-RNAs = PPi + H+ + GMP + RNA-Holder
